Complex: Interleukin-17A receptor-ligand complex
Organism: Homo sapiens
Complex Portal accession: CPX-9201
Also called: CTLA8-IL17RA-IL17RC-TRAF3IP2 complex; IL17-IL17RA-IL17RC-TRAF3IP2 complex; IL-17 signalosome; IL17-IL17RA-IL17RC-ACT1 complex

Pro-inflammatory cytokine receptor which plays a key role in both adaptive and innate immunity. TRAF3IP2 polyubiquitinates TRAF6 (Q9Y4K3) leading to the recruitment of downstream molecules and the activation of NF-KB and the mitogen-activated protein kinase (MAPK) pathways. Expressed by CD4+ type 17 helper cells and Tc17 cells, IL17 is also produced by several innate immune cells. IL17RA is the common subunit for all of the IL17 receptors and IL17A signalling is moderated by the restricted expression of IL17RC to non-hematopoietic epithelial and mesenchymal cells. Unrestrained IL17 signalling is associated with autoimmune diseases and cancer progression, but it is also crucial for protection from fungal and bacterial infections, including the commensal Candida albicans and Klebsiella pneumoniae. IL17 is also thought to play a dominant protective role in maintaining intestinal barrier integrity. Among the IL17 family of cytokines, IL17A is the main cytokine associated with the pathogenesis of autoimmune diseases including psoriasis, systemic lupus erythematosus and multiple sclerosis.

Properties: The IL17A homodimer is flanked by one IL17RA and one IL17RC subunit. Binding of the cytokine results in structural changes to the amino-terminal fibronectin type-III domain (D1) of IL17RA enabling dimerization through the formation of a sizable IL17RA-IL17RA interface. Initiation of IL17 dependent signalling requires the binding of the TRAF3IP2 adaptor molecule to IL17RA and IL17RC via the SEFIR domain present in those proteins. The exact stoichiometry of the TRAF3IP2 association is not known, but is approximated to six.

Gene Ontology: T-helper 17 type immune response (GO:0072538); protein K63-linked ubiquitination (GO:0070534); interleukin-17-mediated signaling pathway (GO:0097400); plasma membrane (GO:0005886); interleukin-17 receptor activity (GO:0030368)

Components:
TRAF3IP2 (E3 ubiquitin ligase TRAF3IP2, UniProt O43734)
IL17A (Interleukin-17A, UniProt Q16552), 4 copies
IL17RC (Interleukin-17 receptor C, UniProt Q8NAC3), 2 copies
IL17RA (Interleukin-17 receptor A, UniProt Q96F46), 2 copies

Disease: Chronic mucocutaneous candidiasis [CMC, MONDO:0015279, MONDO:0014642]. Rare mutations in IL-17 signalling genes (IL17RA, IL17RC, ACT1) are associated with CMC.; Autoimmune polyendocrine syndrome type 1 (AIRE defficiency [MONDO:0009411]) or APECED syndrome, is a genetic disease that manifests in childhood or early adolescence with a combination of chronic mucocutaneous candidiasis, hypoparathyroidism and autoimmune adrenal failure. AIRE deficiency is associated with high-titer neutralizing antibodies to TH17 cell cytokines (IL-17A, IL-17F and/or IL22).; Exhibiting acute and chronic lesions in the CNS, IL-17 is associated with Chronic progressive multiple sclerosis [EFO:0003840]: A form of multiple sclerosis characterized by a progressive deterioration in neurologic function which is in contrast to the more typical relapsing remitting form. If the clinical course is free of distinct remissions, it is referred to as primary progressive multiple sclerosis. When the progressive decline is punctuated by acute exacerbations, it is referred to as progressive relapsing multiple sclerosis. The term secondary progressive multiple sclerosis is used when relapsing remitting multiple sclerosis evolves into the chronic progressive form.
Comment: TRAF3IP2 stoichiometry is not defined because the exact number of molecules associated with IL17RA/IL17RC in unclear (PMID:32696476, Fig. 6G).
EC: 2.3.2.27
PDB structures: 7ZAN
Evidence: biological system reconstruction evidence based on inference from background scientific knowledge used in manual assertion (ECO:0005547)
References: PMID 28254169, PMID 34863654, PMID 23023676, PMID 20383173, PMID 31745337, PMID 36260993, PMID 32696476